Organism: Aspergillus flavus (strain ATCC 200026 / FGSC A1120 / IAM 13836 / NRRL 3357 / JCM 12722 / SRRC 167)

Member: Bifunctional enzyme flvA, gene flvA, UniProt B8NHD6, EC 4.4.1.-, 1.14.11.-
  O-acetyl-L-homoserine + 3-methyl-2-oxobutanoate => (6S)-6-amino-3,3-dimethyl-2-oxoheptanedioate + acetate + H(+) [RHEA:74631] PMID:31885262
  (6S)-3,3-dimethylpiperidine-2,6-dicarboxylate + 2-oxoglutarate + AH2 + O2 + H(+) => (2S)-5,5-dimethylpiperidine-2-carboxylate + succinate + A + 2 CO2 + H2O [RHEA:76587] PMID:31885262
  Cofactors: pyridoxal 5'-phosphate, Fe(2+)
  Evidence for the pathway: experimental (PMID:31885262)
Member: NmrA-like family domain-containing oxidoreductase flvB, gene flvB, UniProt B8NHD7, EC 1.-.-.-
  (2S)-5,5-dimethyl-2,3,4,5-tetrahydropyridine-2,6-dicarboxylate + NADPH + 2 H(+) => (6S)-3,3-dimethylpiperidine-2,6-dicarboxylate + NADP(+) [RHEA:76579] PMID:31885262
  (2S)-5,5-dimethyl-2,3,4,5-tetrahydropyridine-2,6-dicarboxylate + NADH + 2 H(+) => (6S)-3,3-dimethylpiperidine-2,6-dicarboxylate + NAD(+) [RHEA:76583] PMID:31885262
  Function: NmrA-like family domain-containing oxidoreductase; part of the gene cluster that mediates the biosynthesis of flavunoidine, an alkaloidal terpenoid with a tetracyclic cage-like core connected to dimethylcadaverine via a C-N bond and acylated with 5,5-dimethyl-L-pipecolate (PubMed:31885262). The tetracyclic core is synthesized by the terpene cyclase flvE and the cytochrome P450 monooxygenase flvD (PubMed:31885262). The terpene cyclase flvE catalyzes the cyclization of farnesyl pyrophosphate (FPP) to form (1R,4R,5S)-(+)-acoradiene and the cytochrome P450 monooxygenase flvD is then responsible for oxidative conversion of (1R,4R,5S)-(+)-acoradiene into the tetracyclic cage present in the final product flavunoidine (PubMed:31885262). In parallel, the N-methyltransferase flvH dimethylates L-lysine to give N,N-dimethyl-L-Lysin which is decarboxylated by flvG to afford dimethylcadaverine (PubMed:31885262). The terpene cyclase-like protein flvF is the enzyme that attaches the dimethylcadaverine precursor at the C-7 of the tetracyclic cage to yield pre-flavunoidine (PubMed:31885262). The cytochrome monooxygenase flvC hydroxylates the C-10 position of pre-flavunoidine whereas the NRPS flvI acylates the terpenoid core at the hydroxylated C-10 with dimethylpipecolate to yield final flavunoidine (PubMed:31885262). The bifunctional enzyme flvA and the dehydrogenase flvB are responsible for the synthesis of the dimethylpipecolate precursor (PubMed:31885262). The PLP-dependent lyase domain of flvA might use L-O-acetyl-homoserine and alpha-keto-isovalerate to form an intermediary ketone that can cyclize intramolecularly to yield an imine (PubMed:31885262). The imine can be reduced by flvB to yield the 6-carboxylated pipecolate (PubMed:31885262). The C-terminal alpha-KG-dependent oxygenase domain of flvA is then proposed to catalyze the decarboxylation to yield dimethylpipecolate (PubMed:31885262).
  Evidence for the pathway: experimental (PMID:31885262)
Member: Cytochrome P450 monooxygenase flvC, gene flvC, UniProt B8NHD8, EC 1.-.-.-
  pre-flavunoidine + reduced [NADPH--hemoprotein reductase] + O2 => 10-hydroxy-pre-flavunoidine + oxidized [NADPH--hemoprotein reductase] + H2O + H(+) [RHEA:77083] PMID:31885262
  Cofactors: heme
  Location: Membrane; Single-pass membrane protein
  Evidence for the pathway: experimental (PMID:31885262)
Member: Cytochrome P450 monooxygenase flvD, gene flvD, UniProt B8NHD9, EC 1.-.-.-
  (1R,4R,5S)-acoradiene + 2 reduced [NADPH--hemoprotein reductase] + 2 O2 => 2,6,9-trimethyl-13-oxatetracyclo[6.3.1.1(6,9).0(1,5)]tridecane carbocation + 2 oxidized [NADPH--hemoprotein reductase] + 3 H2O + H(+) [RHEA:77075] PMID:31885262
  Cofactors: heme
  Location: Membrane; Single-pass membrane protein
  Function: Cytochrome P450 monooxygenase; part of the gene cluster that mediates the biosynthesis of flavunoidine, an alkaloidal terpenoid with a tetracyclic cage-like core connected to dimethylcadaverine via a C-N bond and acylated with 5,5-dimethyl-L-pipecolate (PubMed:31885262). The tetracyclic core is synthesized by the terpene cyclase flvE and the cytochrome P450 monooxygenase flvD (PubMed:31885262). The terpene cyclase flvE catalyzes the cyclization of farnesyl pyrophosphate (FPP) to form (1R,4R,5S)-(+)-acoradiene and the cytochrome P450 monooxygenase flvD is then responsible for oxidative conversion of (1R,4R,5S)-(+)-acoradiene into the tetracyclic cage present in the final product flavunoidine (PubMed:31885262). In parallel, the N-methyltransferase flvH dimethylates L-lysine to give N,N-dimethyl-L-Lysin which is decarboxylated by flvG to afford dimethylcadaverine (PubMed:31885262). The terpene cyclase-like protein flvF is the enzyme that attaches the dimethylcadaverine precursor at the C-7 of the tetracyclic cage to yield pre-flavunoidine (PubMed:31885262). The cytochrome monooxygenase flvC hydroxylates the C-10 position of pre-flavunoidine whereas the NRPS flvI acylates the terpenoid core at the hydroxylated C-10 with dimethylpipecolate to yield final flavunoidine (PubMed:31885262). The bifunctional enzyme flvA and the dehydrogenase flvB are responsible for the synthesis of the dimethylpipecolate precursor (PubMed:31885262). The PLP-dependent lyase domain of flvA might use L-O-acetyl-homoserine and alpha-keto-isovalerate to form an intermediary ketone that can cyclize intramolecularly to yield an imine (PubMed:31885262). The imine can be reduced by flvB to yield the 6-carboxylated pipecolate (PubMed:31885262). The C-terminal alpha-KG-dependent oxygenase domain of flvA is then proposed to catalyze the decarboxylation to yield dimethylpipecolate (PubMed:31885262).
  Evidence for the pathway: experimental (PMID:31885262)
Member: Terpene cyclase flvE, gene flvE, UniProt B8NHE0, EC 4.2.3.-
  (2E,6E)-farnesyl diphosphate => (1R,4R,5S)-acoradiene + diphosphate [RHEA:77071] PMID:31885262
  Cofactors: Mg(2+)
  Evidence for the pathway: experimental (PMID:31885262)
Member: Terpene cyclase-like protein flvF, gene flvF, UniProt B8NHE1, EC 4.2.3.-
  N,N-dimethyl-cadaverine + 2,6,9-trimethyl-13-oxatetracyclo[6.3.1.1(6,9).0(1,5)]tridecane carbocation => pre-flavunoidine + H(+) [RHEA:77079] PMID:31885262
  Evidence for the pathway: experimental (PMID:31885262)
Member: Decarboxylase flvG, gene flvG, UniProt B8NHE2, EC 4.1.1.-
  N(6),N(6)-dimethyl-L-lysine + H(+) => N,N-dimethyl-cadaverine + CO2 [RHEA:74527] PMID:31885262
  Cofactors: pyridoxal 5'-phosphate
  Location: Cytoplasm
  Function: Decarboxylase; part of the gene cluster that mediates the biosynthesis of flavunoidine, an alkaloidal terpenoid with a tetracyclic cage-like core connected to dimethylcadaverine via a C-N bond and acylated with 5,5-dimethyl-L-pipecolate (PubMed:31885262). The tetracyclic core is synthesized by the terpene cyclase flvE and the cytochrome P450 monooxygenase flvD (PubMed:31885262). The terpene cyclase flvE catalyzes the cyclization of farnesyl pyrophosphate (FPP) to form (1R,4R,5S)-(+)-acoradiene and the cytochrome P450 monooxygenase flvD is then responsible for oxidative conversion of (1R,4R,5S)-(+)-acoradiene into the tetracyclic cage present in the final product flavunoidine (PubMed:31885262). In parallel, the N-methyltransferase flvH dimethylates L-lysine to give N,N-dimethyl-L-Lysin which is decarboxylated by flvG to afford dimethylcadaverine (PubMed:31885262). The terpene cyclase-like protein flvF is the enzyme that attaches the dimethylcadaverine precursor at the C-7 of the tetracyclic cage to yield pre-flavunoidine (PubMed:31885262). The cytochrome monooxygenase flvC hydroxylates the C-10 position of pre-flavunoidine whereas the NRPS flvI acylates the terpenoid core at the hydroxylated C-10 with dimethylpipecolate to yield final flavunoidine (PubMed:31885262). The bifunctional enzyme flvA and the dehydrogenase flvB are responsible for the synthesis of the dimethylpipecolate precursor (PubMed:31885262). The PLP-dependent lyase domain of flvA might use L-O-acetyl-homoserine and alpha-keto-isovalerate to form an intermediary ketone that can cyclize intramolecularly to yield an imine (PubMed:31885262). The imine can be reduced by flvB to yield the 6-carboxylated pipecolate (PubMed:31885262). The C-terminal alpha-KG-dependent oxygenase domain of flvA is then proposed to catalyze the decarboxylation to yield dimethylpipecolate (PubMed:31885262).
  Evidence for the pathway: experimental (PMID:31885262)
Member: Methyltransferase flvH, gene flvH, UniProt B8NHE3, EC 2.1.1.-
  L-lysine + 2 S-adenosyl-L-methionine => N(6),N(6)-dimethyl-L-lysine + 2 S-adenosyl-L-homocysteine + 2 H(+) [RHEA:74523] PMID:31885262
  Evidence for the pathway: experimental (PMID:31885262)
Member: Nonribosomal peptide synthetase flvI, gene flvI, UniProt B8NHE4, EC 6.2.1.-
  (2S)-5,5-dimethylpiperidine-2-carboxylate + 10-hydroxy-pre-flavunoidine + ATP => flavunoidine + AMP + diphosphate + H(+) [RHEA:77007] PMID:31885262
  Evidence for the pathway: experimental (PMID:31885262)

Pathway: terpenoid biosynthesis (secondary metabolite biosynthesis) in Aspergillus flavus (strain ATCC 200026 / FGSC A1120 / IAM 13836 / NRRL 3357 / JCM 12722 / SRRC 167).
